MHR1 (SGD:S000002704)
Organism: Saccharomyces cerevisiae S288C
Type: Gene Ontology causal activity model

Annotated activities:
- MHR1 has DNA binding [direct assay: PMID 12198175]
- MHR1 has DNA strand exchange activity [direct assay: PMID 12198175]
- MHR1 acts in positive regulation of mitochondrial DNA replication [mutant phenotype: PMID 19074198]
- MHR1 acts in cellular response to oxidative stress [mutant phenotype: PMID 19074198]
- MHR1 acts in regulation of DNA-templated transcription [physical interaction: PMID 9736700]
- MHR1 acts in DNA recombination [mutant phenotype: PMID 12198175]
- MHR1 has single-stranded DNA binding [direct assay: PMID 19729448]
- MHR1 has structural constituent of ribosome [direct assay: PMID 24675956]
Other statements:
- MHR1 (located in mitochondrion) [high throughput direct assay: PMID 24769239]
- MHR1 (located in nucleus) [direct assay: PMID 12034822]
- MHR1 (part of mitochondrial large ribosomal subunit) [direct assay: PMID 24675956]